DNAH7 (Homo sapiens): relations recorded in Comparative Toxicogenomics Database
Pathway Commons computed the links between genes from records about chemicals. Many just mean that two genes share a chemical or a treatment in the cited papers.

DNAH7 has its state changed by CXCL8 [PMID 25435355, 28238931]; HSPA1A [PMID 25435355, 31730894].
DNAH7 is affected by Aflatoxin B2 alpha [PMID 30157460]; Arsenic [PMID 25304211]; Arsenic Trioxide [PMID 20458559]; CGP 52608 [PMID 28238834]; amiodarone [PMID 19774075]; aristolochic acid A [PMID 33212167]; benzo[a]pyrene [PMID 25435355]; bis(2-ethylhexyl) phthalate [PMID 31163220]; cisplatin [PMID 27392435]; coumarin [PMID 35688186]; folic acid [PMID 21867686]; hydroquinone O-beta-D-glucopyranoside [PMID 17103032]; propanal [PMID 26079696]; silicon dioxide [PMID 34973136]; sodium arsenite [PMID 34032870]; titanium dioxide [PMID 34973136]; valproic acid [PMID 23179753, 27188386, 28001369].
DNAH7 is in a complex with RORA.